IKK activation signaling (through PKC theta and CARMA1:BCL10:MALT1) ( CD4 T cell receptor signaling (NF-kB cascade) )

Organism: Homo sapiens
Source: INOH (Pathway Commons 12) MI0022017

References, PMID: 17098202

Steps in order:

Reaction 1: Phosphorylation reaction
Inputs: CARMA1
Outputs: CARMA1_p {phosphorylated at 645, phosphorylated at 552}
Takes place in: extrinsic component of cytoplasmic side of plasma membrane
Catalyst: PKC theta
Where:
  CARMA1: any of CARD11
  CARMA1_p: any of CARD11
  PKC theta: any of PRKCQ
References, PMID: 16356856, 17098202
Next: step 2

Reaction 2: Binding
Inputs: CARMA1_p {phosphorylated at 645, phosphorylated at 552} [extrinsic component of cytoplasmic side of plasma membrane] + BCL10:MALT1 [cytosol]
Outputs: CBM complex {form 1} [extrinsic component of cytoplasmic side of plasma membrane]
Where:
  BCL10:MALT1 = complex of BCL10, MALT1
  BCL10: any of BCL10
  MALT1: any of MALT1
  CBM complex {form 1} = complex of MALT1, CARMA1_p {phosphorylated at 645, phosphorylated at 552}, BCL10
References, PMID: 17098202
Next: step 3

Reaction 3: Binding
Inputs: CBM complex {form 1} [extrinsic component of cytoplasmic side of plasma membrane] + TRAF6 [cytosol]
Outputs: CBM complex:TRAF6 {form 2} [extrinsic component of cytoplasmic side of plasma membrane]
Where:
  TRAF6: any of TRAF6
  CBM complex:TRAF6 {form 2} = complex of TRAF6, CBM complex {form 1}
References, PMID: 17098202
Next: step 4

Reaction 4: Ubiquitination reaction
Inputs: TRAF6
Outputs: TRAF6_Ub {ubiquitinated}
Takes place in: extrinsic component of cytoplasmic side of plasma membrane
Catalyst: TRAF6 | E2 Ubiquitin ligase (Ubc13:Uev1A)
Where:
  TRAF6_Ub: any of TRAF6
  E2 Ubiquitin ligase (Ubc13:Uev1A) = complex of Uev1A, Ubc13
  Uev1A: any of UBE2V1
  Ubc13: any of UBE2N
References, PMID: 17098202
Next: step 5

Reaction 5: Ubiquitination reaction
Inputs: IKK-gamma/NEMO
Outputs: IKK-gamma/NEMO_Ub {ubiquitinated at 399}
Takes place in: extrinsic component of cytoplasmic side of plasma membrane
Catalyst: E2 Ubiquitin ligase (Ubc13:Uev1A) | TRAF6_Ub {ubiquitinated}
Where:
  IKK-gamma/NEMO: any of IKBKG
  IKK-gamma/NEMO_Ub: any of IKBKG
References, PMID: 17098202
Next: step 6

Reaction 6: Phosphorylation reaction
Inputs: IKK-beta
Outputs: IKK-beta_p {phosphorylated at 181, phosphorylated at 177}
Takes place in: extrinsic component of cytoplasmic side of plasma membrane
Catalyst: TAK1
Where:
  IKK-beta: any of IKBKB
  IKK-beta_p: any of IKBKB
  TAK1: family of Homo sapiens MAP3K7; Caenorhabditis elegans mom-4
References, PMID: 17098202

Members (10): BCL10, CARD11, IKBKB, IKBKG, MALT1, MAP3K7, PRKCQ, TRAF6, UBE2N, UBE2V1
Caenorhabditis elegans genes: mom-4